Equation: erythromycin A + ATP = erythromycin A 2'-O-phosphate + ADP + H(+)
Left side:
- erythromycin A [erythromycin A(1+)]: CHEBI:64268; formula C37H68NO13, charge 1; SMILES CC[C@H]1OC(=O)[C@H](C)[C@@H](O[C@H]2C[C@@](C)(OC)[C@@H](O)[C@H](C)O2)[C@H](C)[C@@H](O[C@@H]2O[C@H](C)C[C@H]([NH+](C)C)[C@H]2O)[C@](C)(O)C[C@@H](C)C(=O)[C@H](C)[C@@H](O)[C@]1(C)O
- ATP [ATP(4−)]: CHEBI:30616; formula C10H12N5O13P3, charge -4; SMILES Nc1ncnc2c1ncn2[C@@H]1O[C@H](COP(=O)([O-])OP(=O)([O-])OP(=O)([O-])[O-])[C@@H](O)[C@H]1O
Right side:
- erythromycin A 2'-O-phosphate [erythromycin A 2'-O-phosphate(1-)]: CHEBI:747764; formula C37H67NO16P, charge -1
- ADP [ADP(3−)]: CHEBI:456216; formula C10H12N5O10P2, charge -3; SMILES Nc1ncnc2c1ncn2[C@@H]1O[C@H](COP(=O)([O-])OP(=O)([O-])[O-])[C@@H](O)[C@H]1O
- H(+) [hydron]: CHEBI:15378; formula H, charge 1; SMILES [H+]
Status: approved, chemically balanced.

Enzymes curated in Swiss-Prot (3 proteins, 3 organisms):
- Acinetobacter baumannii: mphE (A5Y459; experimental; PMID:39255460)
- Escherichia coli: mphA (Q47396; experimental; PMID:20231391, PMID:2478074)
- Escherichia coli O83:H1 (strain NRG 857C / AIEC): mphB (A0A0H3EUF3; experimental; PMID:17302923, PMID:10428938, PMID:15033229)

Literature: PMID:1330822

Enzyme classification: EC 2.7.1.136, macrolide 2'-kinase
Rhea entry RHEA:88159.
